The General Secretory Pathway (Sec) Family (TC 3.A.5) (part 1 of 2)

Transporter Classification Database family. Class 3: Primary Active Transporters; subclass 3.A: P-P-bond-hydrolysis-driven transporters. Superfamily: Ankyrin Repeat Domain-containing (Ank) Superfamily.

Protein secretion in bacteria can be achieved by an ABC-type transport system (the Type I protein secretion system, TC #3.A.1), the general secretory pathway (the Sec or Type II protein secretion system described here), and three additional types of systems (the Type III, Type IV and Tat protein secretion systems, TC #3.A.6, 3.A.7 and 2.A.64, respectively). Protein complexes of the Sec family are found universally in prokaryotes and eukaryotes. The translocase in E. coli consists of three integral inner membrane proteins, SecYEG, and the cytoplasmic ATPase, SecA. SecA recruits SecYEG complexes to form the active translocation channel (Collinson et al., 2001). A long α-helix in SecA is important for coupling of ATPase activity to protein translocation (Mori and Ito, 2006). The rate limiting step, ADP dissociation from SecA, is accompanied by a structural rearrangement that is strongly coupled to the protein interface and protein translocation through SecYEG (Robson et al., 2009). Signal peptides are allosteric activators of the protein translocase (Gouridis et al., 2009). The assembly of bacterial inner membrane proteins by the Sec and YidC proteins has been reviewed (Dalbey et al., 2011; Kudva et al. 2013). Cryo-electron microscopy studies have shown ribosome-channel complexes in action, and revealing their repertoire of conformational states (Spiess 2014). The early folding landscape of polytopic proteins in eukaryotes is shaped by a spatially restricted environment localized within the assembled Sec61-ribosome translocon complex (Patterson et al. 2015). YidC and the SecYEG complex form a heterotetrameric complex (Sachelaru et al. 2017). Structural and mechanistic aspect of Sec-mediated protein translocation have been reviewed (Rapoport et al. 2017). Periplasmic PpiD (peptidyl-prolyl cis-trans isomerase D) plays a role in clearing the Sec translocon of newly translocated secretory proteins thereby improving the overall translocation efficiency (Fürst et al. 2017). Inner membrane translocases and insertases have been reviewed (De Geyter et al. 2019). Membrane insertion depends strongly on the position of polar residues within leader sequence TMS in the substrate protein, important for predicting transmembrane helices from amino acid sequences (Hessa et al. 2005). The dynamics of co-translational membrane protein integration and translocation via the Sec translocon have been studied (Niesen et al. 2020). Signal sequences encode information for protein folding in the endoplasmic reticulum of eukaryotes (Sun et al. 2023). The structure of the inhibited state of the Sec translocon has been detemined by cryo EM using the Mycobacterium ulcerans exotoxin mycolactone (Gérard et al. 2020).

A structure of a SecA-SecY complex raised the possibility that the polypeptide chain moves by a two-helix finger domain of SecA that is inserted into the cytoplasmic opening of the SecY channel. The pre-open state may represent a SecYE conformational transition that is inducible by SecA binding. A SecA-SecYE interface that comprises SecA residues originally buried inside the protein, indicates that both the channel and the motor undergo cooperative conformational changes on formation of the functional complex (Tsukazaki et al. 2008). The structural information available for archaeal SRP components has been reviewed to gain insight into the protein translocation mechanism in this group of organisms (Gupta et al. 2017). SecA can mediate cotranslational targetting and translocation of integral membrane proteins (Wang et al. 2017). Folding in the ribosome can be attained for TM helices, but not for soluble helices, presumably facilitating SRP recognition and/or a favourable conformation for membrane integration upon translocon entry (Bañó-Polo et al. 2018). In E. coli, SecA cotranslationally targets a subset of nascent membrane proteins to the SecYEG translocase. Wang et al. 2019 used biochemical and cryoelectron microscopy analyses to show that the amino-terminal amphipathic helix of SecA and the ribosomal protein uL23 form a composite binding site for the TMS in the nascent protein. This binding mode enables recognition of charged residues flanking the nascent TMS and thus explains the specificity of SecA recognition. Membrane-embedded SecYEG promotes handover of the translating ribosome from SecA to the translocase (Wang et al. 2019). Lateral gate dynamics of the bacterial translocon during cotranslational membrane protein insertion have been examined (Mercier et al. 2021).

Erlandson et al., 2008 have used disulphide-bridge crosslinking to show that the loop at the tip of the two-helix finger of E. coli SecA interacts with a polypeptide chain right at the entrance into the SecY pore. Mutagenesis demonstrated that a tyrosine in the loop is particularly important for translocation, but it can be replaced by some other bulky, hydrophobic residues. They proposed that the two-helix finger of SecA moves a polypeptide chain into the SecY channel with the tyrosine providing the major contact with the substrate, a mechanism analogous to that suggested for hexameric protein-translocating ATPases. A non-proteinaceous 'glycolipozyme' called membrane protein integrase, MPIase, has been reprorted to facilitate Sec-dependent protein translocation and membrane protein insertion as well as SecG inversion (Moser et al. 2013). A structural model provides an explanation for the basic activities of the Sec61 complex as a protein-conducting channel, which includes a plug and a lateral exit channel (Gogala et al. 2014). A three-stage model for helical membrane protein folding suggests a role of the membrane-water interface as an intermediate stage vestibule for TMSs during their in membrano assembly (Kawamala and Abrol 2022).

The E. coli SecY channel is closed at the periplasmic face of the membrane by a small re-entrance loop that connects transmembrane segment 1 with 2b. Helical domain 2a is termed the plug domain. By the introduction of pairs of cysteines and crosslinkers, the plug domain was immobilized inside the channel and connected to transmembrane segment 10 (Lycklama et al., 2010). Translocation was inhibited to various degrees depending on the position and crosslinker spacer length. With one of the crosslinked mutants, translocation occurred unrestricted. Biochemical characterization of this mutant as well as molecular dynamics simulations suggests that only a limited movement of the plug domain suffices for translocation. Dynamic movement of parts of SecY have been documented (Sanganna Gari et al. 2013). Cardiolipin (CL) is required in vivo for the stability of the bacterial translocon (SecYEG) as well as its efficient function in co-translational insertion into and translocation across the inner membrane of E. coli (Ryabichko et al. 2020).

Many proteins are translocated through the SecY channel in bacteria and archaea and through the related Sec61 channel in eukaryotes. The channel has an hourglass shape with a narrow constriction approximately halfway across the membrane, formed by a pore ring of amino acids. While the cytoplasmic cavity is filled with the plug, which moves out of the way during protein translocation. The channel transports large polypeptides and yet prevents the passage of small molecules, such as ions and metabolites. In the resting state, the channel is sealed by both the pore ring and the plug domain. During translocation, the pore ring forms a 'gasket-like' seal around the polypeptide chain, preventing the permeation of small molecules (Park and Rapoport, 2011). The structural conservation of the channel in all organisms indicates that this may be a universal mechanism by which the membrane barrier is maintained during protein translocation. BRANEart is a fast and accurate method to evaluate the per-residue contributions to the overall stability of membrane proteins (Basu et al. 2021).

Osborne and Rapoport 2007 showed that the two SecYEG monomers in the dimeric complex each plays a distinct role. One SecY complex serves as the protein-conducting channel, whereas its non-translocating counterpart forms a static docking site for the ATPase motor domain of SecA. This model is consistent with results showing that a single SecY complex is sufficient to bind to SecA. Taking into consideration the dimensions of the SecY dimer and SecA as well as the deep groove observed in the crystal structure of SecA, the authors postulated that this groove is involved in binding to signal sequences and polypeptide chains. And, it is located just below the active copy of SecY in the channel. This would be an optimal position for pushing the protein substrate through. (Duong, 2007). SecA binds the polypeptide chain in its ATP state and releases it in the ADP state. The channel itself does not bind the polypeptide chain but provides 'friction' that minimizes backsliding when ADP-bound SecA resets to 'grab' the next segment of the substrate (Erlandson et al., 2008). Deville et al. (2011) have addressed the functional significance of the oligomeric status of SecYEG in protein translocation. While monomers are sufficient for the SecA- and ATP-dependent association of SecYEG with pre-protein, active transport requires SecYEG dimers arranged in the back-to-back conformation. However, Kedrov et al. (2011) have reported that a single copy of SecYEG is sufficient for preprotein translocation.

The SecY complex associates with the ribosome to form a protein translocation channel in the bacterial plasma membrane (Ménétret et al., 2007). Nontranslating E. coli ribosome binds to a single SecY complex. Two cytoplasmic loops of SecY extend into the exit tunnel near proteins L23, L29, and L24. The loop between transmembrane helices 8 and 9 interacts with helices H59 and H50 in the large subunit RNA, while the 6/7 loop interacts with H7. Point mutations of basic residues within either loop abolish ribosome binding. Ménétret et al. (2007) suggest that SecY binds to this primary site on the ribosome and subsequently captures and translocates the nascent chain. It has been reported that Sec translocons can accomodate at least two hydrophilic translocating peptides that are separated by multiple hydrophobic TMSs (Skach, 2007; Kida et al., 2007). Depending on channel binding partners, polypeptides are moved through the heterotrimeric Sec channel by 3 different mechanisms: the polypeptide chain is transferred dircetly into the channel by the translating ribosome, a ratcheting mechanism is used by the endoplasmic reticulum chaperone BiP, and a pushing mechamism is used by the bacterial ATPase SecA (Rapoport, 2007). Sec-dependent protein translocation across the endoplasmic reticulum membranes of eukaryotes has been reviewed (Zimmermann et al., 2010). The YidC insertase interacts with the SecYEG translocon, SRP and the SRP receptor FtsY (Petriman et al. 2018).

In eukaryotes, the corresponding Sec61p complex forms a dynamic precursor-activated channel (Wirth et al., 2003). The channel activity has been reconstituted in artificial lipid bilayers and exhibits conductances corresponding to channel openings of from 6 to 60 Å (Wirth et al., 2003). Several proteins, named according to the complex (Sec or SRP) and the protein size (in kDa), comprise the yeast Sec-SRP complex (see TC entry #3.A.5.8.1) and the mammalian Sec-SRP complex (see TC entry #3.A.5.9.1) (Wild et al., 2004). Yet1p and Yet3p, the yeast homologs of BAP29 and BAP31, interact with the endoplasmic reticulum translocation apparatus (Wilson & Barlowe et al., 2010). Wilson & Barlowe (2010) have suggested that Yet1 and Yet3 reside at the translocation pore to manage biogenesis of specific transmembrane secretory proteins. In eukaryotes, the ER lumenal molecular chaperone, BiP, contributes to efficiency and unidirectional transport (Zimmermann et al., 2011). The Sec61-auxiliary translocon-associated protein (TRAP) complex supports translocation of a subset of precursors (Nguyen et al. 2018). Integration of proteins into the membrane is not entirely sequence-autonomous, but depends also on the sequence context, from very closely spaced TMSs to the folding state and properties of neighboring sequences. Topogenesis is also influenced by accessory proteins that appear to act as intramembrane chaperones (Spiess et al. 2019). The Sec61 complex acts as a dynamic hub for co-translational and post-translational protein translocation at the ER, proactively recruiting a range of accessory complexes that enhance and regulate its function in response to different protein clients (O'Keefe et al. 2021).

In the post-translational mode, fully synthesized proteins are recognized by a specialized channel containing the Sec61, Sec62, Sec63, Sec71, and Sec72 subunits. Structures of this Sec complex in the idle state revealed the overall architecture in a pre-opened state. Weng et al. 2020 presented a cryo-EM structure of the yeast Sec complex bound to a substrate, and a crystal structure of the Sec62 cytosolic domain. The signal sequence is inserted into the lateral gate of Sec61alpha, similar to previous structures, yet, with the gate adopting an even more open conformation. The signal sequence is flanked by two Sec62 transmembrane helices, the cytoplasmic N-terminal domain of Sec62 is more rigidly positioned, and the plug domain is relocated. Sec62 interacts with the Sec61 channel and is located on the front side of the Sec61 lateral gate, an entry site for TM domains to the lipid bilayer. Overexpression of Sec62 leads to a growth defect in yeast. The insertion efficiency of marginally hydrophobic TM segments is reduced upon Sec62 overexpression, suggesting a potential regulatory role of Sec62 as a gatekeeper of the lateral gate (Jung et al. 2022).

Janda et al., (2010) produced a fusion protein between Sulfolobus solfataricus SRP54 (Ffh) and a signal peptide connected via a flexible linker. This fusion protein oligomerized in solution through interaction between the SRP54 and signal peptide moieties. It was functional, as demonstrated by its ability to bind SRP RNA and the SRP receptor, FtsY. A crystal structure at 3.5 A resolution of an SRP54-signal peptide complex in the dimer, reveals how a signal sequence is recognized by SRP54. Seppala et al., (2010) reported that the topology of an E. coli inner membrane protein with four or five transmembrane helices could be controlled by a single positively charged residue placed in different locations throughout the protein, including the very C terminus. This observation points to an unanticipated plasticity in membrane protein insertion mechanisms (Seppälä et al., 2010).

Most bacteria have only one set of Sec proteins (e.g. SecY, SecE, SecG and SecA). However, in some Gram-positive bacteria (Streptococcus gordonii, S. pneumoniae and Staphylococcus aureus) there are two copies of these proteins. The second copy (SecY2, SecA2 and Asp1-5 in S. gordonii) comprise a specialized system for the transport of very large, serine-rich, cell surface, repeat proteins (e.g., the serine-rich platelet-binding protein, GspB [AAL13053; 3072 aas] in S. gordonii), that are important for pathogenesis (Bensing and Sullam, 2002; Bensing et al., 2004; Takamatsu et al., 2004, 2005). Asp4 and 5 may be the functional homologues of SecE and SecG, respectively (Takamatsu et al., 2005). This is the only known example of sec gene duplication in the prokaryotic world. Glycine residues in the hydrophobic core of the substrate adhesin, GspB, signal sequence route export towards the accessory secretory pathway and away from the general secretory pathway (Bensing et al., 2007). Some bacteria, such as the Mycobacterial species, have two SecA proteins (SecA1 and SecA2) where SecA2 serves as a part of a specialized protein export system such as for sugar binding lipoproteins (Gibbons et al., 2007).

Two auxiliary proteins, SecD and SecF in E. coli (a single protein in Bacillus subtilis), are together homologous to members of the RND superfamily (TC #2.A.6). Another protein, YajC of E. coli, forms a complex with SecD-SecF both independently of and in complexation with SecYEG. The SecDF-YajC complex is not essential for secretion but stimulates secretion up to ten-fold under many conditions, particularly at lower temperatures. Tsukazaki et al. (2011) determined the crystal structure of the Thermus thermophilus SecDF at 3.3 Å resolution, revealing a pseudo-symmetrical, 12-helix transmembrane domain and two major periplasmic domains, P1 and P4. Higher-resolution analysis of the periplasmic domains suggested that P1, which binds an unfolded protein, undergoes functionally important conformational changes. In vitro analyses identified an ATP-independent step of protein translocation that requires both SecDF and the proton motive force. Electrophysiological analyses revealed that SecDF conducts protons in a manner dependent on pH and the presence of an unfolded protein, with conserved Asp and Arg residues at the transmembrane interface between SecD and SecF playing essential roles in the movements of protons and preproteins. They proposed that SecDF functions as a membrane-integrated chaperone, powered by the proton motive force, to achieve ATP-independent protein translocation. Furukawa et al. 2017 reported the structures of full-length SecDF in I form at 2.6- to 2.8-A resolution. The structures revealed that SecDF can generate a tunnel that penetrates the transmembrane region and functions as a proton pathway, regulated by a conserved Asp residue in the transmembrane region. In one crystal structure, the periplasmic cavity interacts with a potential substrate peptide (Furukawa et al. 2017).

SecY is a 10 TMS protein of about 450 amino acyl residues that forms the protein translocating channel. Two smaller integral membrane proteins, SecE and SecG, each about 140 amino acyl residues in length, are found complexed with SecY. Translocation is driven by ATP hydrolysis catalyzed by the SecA ATPase constituent of the translocase which associates tightly with SecY. Both SecY and SecA directly contact the substrate protein. Although protein export is driven by ATP hydrolysis, the pmf is stimulatory. Possibly both energy sources are required for efficient translocation, with each acting at different steps (van der Laan et al., 2004). Point mutations in SecY abolish the pmf-dependence of the translocation process, but ATP hydrolysis is essential under all conditions. Sugai et al., (2007) have suggested that SecG undergoes topological inversion, and that this inversion is essential for SecA-dependent stimulation of protein translocation.

The archaeal (M. jannaschii) SecYEG complex in an inactive state has been solved to 3.2 Å resolution. The structure suggests that one copy of the heterotrimer may serve as the functional translocation channel (van den Berg et al., 2004). SecY (β-subunit) has two linked halves (TMSs 1-5 and 6-10), forming a 'clam shell.' One side is hinged by the loop between TMSs 5 and 6; they are clamped together by SecE (the β-subunit). The other side is unconstrained and forms the lateral gate. A cytoplasmic funnel leading into the channel is plugged by a short helix (TMH2a). Plug displacement opens the channel into an 'hourglass' with a ring of hydrophobic residues at its constriction that may form a temporary seal. The structure leads to a suggestion as to how TMSs exit laterally into the lipid bilayer (van den Berg et al., 2004). Feautures of TMSs that promote lateral release from the translocase into the lipid bilyaer have been defined (Xie et al., 2007).

The SecY proteins of archaea and the Sec61 proteins in the endoplasmic reticula of Saccharomyces cerevisiae and other eukaryotes show sequence similarity to and are homologous to SecY of E. coli and other bacteria. The SecA proteins of bacteria show some sequence similarity to a region of the SRP72 protein of Homo sapiens. The Sec system can both translocate proteins across the cytoplasmic membrane and insert integral membrane proteins into it. The former proteins but not the latter proteins possess N-terminal, cleavable, targeting signal sequences that are required to direct the proteins to the Sec complex.

The transmembrane α-helices in integral membrane proteins can be recognized co-translationally and inserted into the ER membrane by the Sec61 translocon. Using in vitro translation of a model protein in the presence of dog pancreas rough microsomes, Hessa et al. (2007) analyzed a large number of systematically designed hydrophobic segments. They analyzed the position-dependent contribution of all 20 amino acids to membrane insertion efficiency, and also determined the effects of transmembrane segment length and flanking amino acids. The emerging picture of translocon-mediated transmembrane helix assembly is simple, with the critical sequence characteristics mirroring the physical properties of the lipid bilayer (Hessa et al., 2007).

Cryo-electron microscopy of the active E. coli SecYEG complex with a translating ribosome has revealed structural aspects of the functional, cotranslational:translocational complex (Mitra et al., 2005). The results favor a front-to-front arrangement of two SecYEG complexes in the protein-conducting channel. They support channel formation by the opening of two linked SecY halves during polypeptide translocation. On the basis of the observation in the translocating protein-conducting channel of two segregated pores with different degrees of access to bulk lipid, a model for co-translational protein translocation was proposed (Mitra et al., 2005).

The SecY-Sec61 phylogenetic tree reveals ten clusters according to organismal phylogeny as follows: (1) four clusters from Gram-negative bacteria (proteobacteria, spirochetes, chlamydia and primitive bacteria), (2) two clusers from Gram-positive bacteria (high and low G+C organisms), (3) Mycoplasma, (4) cyanobacteria and eukaryotic chloroplasts, (5) archaea, (6) eukaryotes. Only the SecY-Sec61 constituents are indicated in the table of proteins below, except for the well-characterized E. coli, Saccharomyces cerevisiae and Homo sapiens systems (Cao and Saier, 2003).

In eukaryotes, the heterotrimeric Sec61 protein complex in the endoplasmic reticulum (ER) serves as the channel for protein transport by either a cotranstranslational or posttranslational mechanism. In cotranslational export, directionality is determined by binding of the translating ribosome to the Sec61 complex. The channels in the ribosome and membrane are aligned so the luminal end of the channel is the only exit site available to the elongating polypeptide chain. By contrast, in posttranslational transport, the Sec61 complex associates with the tetrameric Sec62/63 complex, the resultant Sec complex binds the signal sequence of the translocation substrate, and translocation is energized by BiP (Kar2), a soluble, luminal Hsp70 ATPase that hydrolyzes ATP to translocate polypeptides. Translocation requires that BiP interacts with the Sec complex via a luminal domain of Sec63, the J domain. BiP may 'pull' the protein through the channel and/or act as a 'molecular ratchet', preventing backward movement. While both mechanisms may be operative, the ratchet mechanism is clearly operative under certain conditions (Matlack et al., 1999; Misselwitz et al., 1998).

Some evidence suggests that the ER translocon can function as a 'retrotranslocon' to transport improperly folded proteins from the lumen of the ER, back into the cytoplasm where degradation occurs in proteosomes. Thus, ER lumen proteins that are stalled at some point in their folding/assembly, and possibly integral membrane proteins that do not properly fold, may be recognized by specific chaparone proteins and targeted for retrotranslocation (Johnson and Haigh, 2000). The process requires cytoplasmic proteins and ATP. In one case, that of the cholera toxin Al chain, protein disulfide isomerase acts as a redox-dependent unfoldase, feeding the toxin into the Sec61 complex for retrotranslocation (Tsai et al., 2001). More recent work suggests that a distinct complex of proteins may be involved (see the ER-RT family; TC #3.A.16, and Lilley and Ploegh, 2004; Ye et al., 2004).

Ribosome-associated factors must properly decode the limited information available in nascent polypeptides to direct them to their correct cellular fate. SRP has low abundance relative to the large number of ribosome-nascent-chain complexes (RNCs), yet it accurately selects those destined for the endoplasmic reticulum. Despite their overlapping specificities, SRP and the cotranslationally acting Hsp70 display precise mutually exclusive selectivity in vivo for their cognate RNCs. To understand cotranslational nascent chain recognition in vivo, Chartron et al. 2016 investigated the cotranslational membrane-targeting cycle using ribosome profiling in yeast cells coupled with biochemical fractionation of ribosome populations. They found that SRP preferentially binds secretory RNCs before their targeting signals are translated. Non-coding mRNA elements can promote this signal-independent pre-recruitment of SRP.The complex kinetic interaction between elongation in the cytosol and determinants in the polypeptide and mRNA that modulate SRP-substrate selection and membrane targeting have thus been evaluated.

The SecY plug is displaced from the center of the SecYEG channel during polypeptide translocation. Both in vivo and in vitro observations indicate that the plug domain is not essential to the function of the translocon. In fact, deletion of the plug confers to the cell and to the membranes (1) a Prl-like phenotype, (2) reduced proton-motive force dependence of translocation, (3) increased membrane insertion of SecA, (4) diminished requirement for functional leader peptide, and (5) weakened SecYEG subunit association. Locking the plug in the center of the channel inactivates the translocon. Thus, the SecY plug is important to regulate the activity of the channel and to confer specificity to the translocation reaction. It may contribute to the gating mechanism of the channel by maintaining the structure of the SecYEG complex in a compact closed state (Maillard et al., 2007).

Insertion of integral inner membrane proteins in bacteria is dependent on a complex resembling the eukaryotic SRP protein-RNA complex. These proteins (Ffh; an SRP-like protein) and FtsY (an SRP receptor β-subunit-like protein) probably act like chaparones, feeding into the Sec system. Insertion of most polytopic inner membrane proteins shows a dependency on Ffh, the 4.5S RNA molecule and FtsY. Compaction of prokaryotic signal-anchor transmembrane domains begins within the ribosome tunnel but is stabilized by SRP during targetting (Robinson et al. 2012). The GTPases of SRP and its receptor are mutually stimulated by their interaction (Egea et al., 2004). They form a quasi-two fold symmetrical heterodimer. SRP-dependent protein insertion appears to be dependent on the SecYEG channel complex. An involvement of FtsE has been proposed where FtsE and FtsY work together as an ABC-type protein insertion system, inserting K+ pump proteins into the membrane of E. coli (Ukai et al., 1998). This possibility should not be considered as proven. FtsY contains a conserved autonomous lipid-binding amphipathic alpha-helix at its N-terminal end. This helix is essential for FtsY function in vivo, and mediates the physiologically relevant interaction of FtsY with lipids (Parlitz et al., 2007; Braig et al., 2011). Signal sequence-independent SRP-SR complex formation at the membrane suggests alternative targeting pathways within the SRP cycle (Braig et al., 2011).